# Trp_leader regulon

Organism: Edwardsiella tarda EIB202
Source: RegPrecise 3
Regulator type: RNA regulatory element
Size: 6 genes in 1 operons
Method: comparative genomics reconstruction; positions are relative to the first gene's start codon

Regulated operons:
- trpE-trpG-trpD-trpC-trpB-trpA. Element: ACGCGGGTGGCGTCC... at -129 (score 23.2). Genes: trpE (ETAE_1535): Anthranilate synthase, aminase component (EC 4.1.3.27); trpG (ETAE_1534): anthranilate synthase component II (Glutamine amidotransferase); trpD (ETAE_1533): Anthranilate synthase, amidotransferase component (EC 4.1.3.27) / Anthranilate phosphoribosyltransferase (EC 2.4.2.18) # TrpAb/TrpB; trpC (ETAE_1532): Indole-3-glycerol phosphate synthase (EC 4.1.1.48) / Phosphoribosylanthranilate isomerase (EC 5.3.1.24); trpB (ETAE_1531): Tryptophan synthase beta chain (EC 4.2.1.20); trpA (ETAE_1530): Tryptophan synthase alpha chain (EC 4.2.1.20).

Biological process: Tryptophan biosynthesis
Regulator family: RF00513
Regulog: Trp_leader - Enterobacteriales
